PEX30 (SGD:S000004316)
GO-CAM causal activity model. Organism: Saccharomyces cerevisiae S288C.

Annotated activities:
- PEX30 acts in regulation of peroxisome organization [genetic interaction: PMID 27872254]
- PEX30 acts in nucleus-vacuole junction assembly [mutant phenotype: PMID 40407417]
- PEX30 acts in ER-dependent peroxisome organization [genetic interaction: PMID 27129769]
- PEX30 acts in peroxisome organization [mutant phenotype: PMID 14617799]
- PEX30 has phosphatidic acid binding; occurs in organelle membrane contact site; part of phosphatidic acid metabolic process [direct assay: PMID 40407417]
- PEX30 has phosphatidic acid binding [direct assay: PMID 40407417]
Other statements:
- PEX30 (active in endoplasmic reticulum-vacuole membrane contact site) [direct assay: PMID 40407417]
- PEX30 (located in cell periphery) [high throughput direct assay: PMID 26928762]
- PEX30 (located in cellular bud) [high throughput direct assay: PMID 26928762]
- PEX30 (located in endoplasmic reticulum tubular network) [direct assay: PMID 27872254]
- PEX30 (located in endoplasmic reticulum) [direct assay: PMID 27129769]
- PEX30 (located in peroxisomal membrane) [direct assay: PMID 14617799]
- PEX30 (located in peroxisome) [high throughput direct assay: PMID 14562095]